Pathway figure: Overexpression of POFUT1 activates key signaling pathways, including NOTCH, WNT, and PI3K/AKT and stabilizes PD-L1, which collectively promote cancer progression
Paper: POFUT1 as a cancer biomarker: insights into its oncogenic mechanisms and clinical relevance. Oumaima Mazour, et al. J Mol Med (Berl). 2025 Aug 7;103(10). PMC12449317, F3
Automatic matches of the figure's words to Homo sapiens gene names (unchecked): POFUT1, CDH2, MYC, CDH1, HEY, BAX

Caption: Overexpression of POFUT1 activates key signaling pathways, including NOTCH, WNT, and PI3K/AKT and stabilizes PD-L1, which collectively promote cancer progression. POFUT1 dysregulation enhances cellular proliferation, facilitates migration and invasion, reduces apoptosis, and alters the tumor microenvironment to support immune evasion and tumor growth. The impact of the NOTCH pathway on others is represented by green arrows. Created by biorender.com
